# C2b-C4a:N1b+*-*+O4a:N2a-N1a; N2a-N1a:*-*:C2b-C4a
KEGG reaction class RC00681 (atom-type changes at the reaction centre, the different atoms and the matched atoms)

## Substrate-product pairs
* N-Formimino-L-glutamate / Formamide

## Reactions
* N-Formimino-L-glutamate + H2O <=> L-Glutamate + Formamide (R02285)

## Orthologs
* formiminoglutamase [EC:3.5.3.8] (K01479)
